Organism: Gallus gallus
Assembly: Heteropentamer

Components:
- CHRNA4 processed chain (Neuronal acetylcholine receptor subunit alpha-4, UniProt P09482-PRO_0000000355)
- CHRNB2 processed chain (Neuronal acetylcholine receptor subunit beta-2, UniProt P09484-PRO_0000000382)
- CHRNA5 processed chain (Neuronal acetylcholine receptor subunit alpha-5, UniProt P26152-PRO_0000000359)

Ligands: acetylcholine (CHEBI:15355); nicotine (CHEBI:18723)
Evidence: physical interaction evidence used in manual assertion (ECO:0000353); intact:EBI-10686397
References: PMID 24144909, PMID 20566638, PMID 19126755, PMID 10353988, PMID 19481063, PMID 25460185

Complex: Neuronal nicotinic acetylcholine receptor complex, alpha4-alpha5-beta2
Complex Portal accession: CPX-217
Also called: neuronal nicotinic acetylcholine-gated receptor-channel complex; neuronal nicotinic acetylcholine-gated cation channel complex; neuronal nicotinic acetylcholine-gated receptor complex; ionotropic acetylcholine receptor complex; neuronal acetylcholine receptor; alpha4-alpha5-beta2; neuronal nicotinic acetylcholine-gated ion channel complex; neuronal nicotinic cholinergic receptor complex, alpha4-alpha5-beta2

A ligand-gated ion channel receptor complex that is sensitive to endogenous achetylcholine and exogenous nicotinic agents. Ligand binding causes a conformational change of the receptor resulting in the formation of a pore that is permeable to Na+ and/or Ca2+ (inward) and K+ (outward) thereby depolarising the neuron. Mediates fast, short-lived, predominantly post-synaptic (PMID:8461135) transmission of neurotransmitters. Mainly found in Central Nervous System. Has limited nicotine sensitivity compared to alpha4-beta2 receptor and is insensitive to pro-inflammatory cytokines, such as TNF-alpha or IL-1beta.

Properties: Pentamer with predicted stoichiometry of 2x alpha4-2x beta2-1x alpha5. The alpha subunit always supplies the ‘plus’-side of the ligand binding interface and determines ligand affinity whilst any subunit can supply the ‘minus’-binding side which determines ligand selectivity. At least two ligand binding sides are present. The alpha5 subunit can only occupy the 5th position and does not contribute to the ligand binding interfaces. Each subunit has four transmembrane domains and the transmembrane domains 2 line the channel influencing channel conductance and ion selectivity. Signal sequences guide cotranslational assembly in the ER membrane. Palmitoylation of cysteine residues during assembly influence cell-specific expression on the plasma membrane. N-linked, NH2-terminal glycosylation is required for insertion into the plasma membrane. Phosphorylation of the cytoplasmic loop regulates assembly, expression and function. MW ~290 kD for pentamer.

Gene Ontology: nicotinic acetylcholine-gated receptor-channel complex (GO:0005892); acetylcholine-gated cation channel activity (GO:0022848); membrane depolarization (GO:0051899); acetylcholine binding (GO:0042166)